# TOP3A
Organism: Homo sapiens
Identifier: Q13472
Protein name: DNA topoisomerase 3-alpha

Regulation collected from pathway and interaction resources:
ATM (Serine-protein kinase ATM) acts on TOP3A [SPIKE; PMID 17525332]
USF1 (Upstream stimulatory factor 1) induces transcription of TOP3A [DoRothEA-A, ENCODE-proximal, ExTRI, NTNU.Curated, ORegAnno, TFactS, TRRUST, DoRothEA confidence A; PMID 11327713, 11557042, 9748294]
YY1 (Transcriptional repressor protein YY1) induces transcription of TOP3A [DoRothEA-A, ExTRI, HOCOMOCO, JASPAR, NTNU.Curated, ORegAnno, PAZAR, TFactS, TRRUST, DoRothEA confidence A; PMID 11327713, 9748294]
FOXP3 (Forkhead box protein P3) regulates transcription of TOP3A [HTRIdb; PMID 20554955]
USF2 (Upstream stimulatory factor 2) induces transcription of TOP3A [ExTRI, RegNetwork, TRED, TRRUST, DoRothEA confidence A; PMID 11557042]
Binding partners, no direction known: BLM [HINT, HPRD, IntAct, Lit-BM-17, SPIKE; PMID 10734115, 10825162, 11470874, 15775963, 20711169, 23509288, 26496610, 35271311, 11406610, 12724401, 20360068, 24239288, 17145710, 17634560]; RMI1 [BioGRID, DIP, HINT, IntAct, Lit-BM-17, SPIKE; PMID 24509834, 16537486, 20826342, 15775963, 20711169, 33961781, 20064461, 20360068, 26186194, 17145710]

Intercellular roles and location: intracellular